# Pseudolycorine
KEGG compound C12187
Also called: 3,12-Didehydro-9-methoxygalanthan-1alpha,2beta,10-triol

Properties
Formula: C16H19NO4
Exact mass: 289.1314
Mol weight: 289.33

Cross-references
CAS: 29429-03-6
PubChem: 14333
KNApSAcK: C00024433
NIKKAJI: J17.307J
